Caption: Metabolic and immunologic pathway underling mTOR signaling
Paper: Association of Delta-6-Desaturase Expression with Aggressiveness of Cancer, Diabetes Mellitus, and Multiple Sclerosis: A Narrative Review. Zhila Arshad, et al. Asian Pac J Cancer Prev. 2019;20(4):1005-1018. PMC6948902, Figure 2
Pathway figure: Metabolic and immunologic pathway underling mTOR signaling
